ModelSEED biochemistry: EC 3.1.30

1 reactions.

H2O + Polynucleotide-Holder <=> 5-Phosphomononucleotides + 5-phosphooligonucleotides
  plant nuclease I, rxn17857; EC 3.1.30.1, 3.1.30.2; MetaCyc 3.1.30.1-RXN, 3.1.30.2-RXN; also called Serratia marcescens nuclease; barley nuclease; endonuclease (Serratia marcescens); nucleate endonuclease; not balanced as written (CPDFORMERROR)